MNXR195547: Protoporphyrinogen oxidase (aerobic)

Reaction: protoporphyrin IX (MNXM1364476) + 3 H2O2 (MNXM732620) = protoporphyrinogen IX (MNXM351) + 3 O2 (MNXM735438)
Mass and charge balanced.
Compounds:
- protoporphyrin IX (MNXM1364476; chebi:57306), C34H32N4O4, charge -2, SMILES C=CC1=C(C)C2=N/C1=C\C1=C(C)C(CCC(=O)[O-])=C(/C=C3\N=C(/C=C4\N/C(=C\2)C(C=C)=C4C)C(C)=C3CCC(=O)[O-])N1
- H2O2 (MNXM732620; chebi:16240), H2O2, charge 0, SMILES [H]OO[H]
- protoporphyrinogen IX (MNXM351; chebi:57307), C34H38N4O4, charge -2, SMILES C=CC1=C2CC3=C(C)C(C=C)=C(CC4=C(C)C(CCC(=O)[O-])=C(CC5=C(CCC(=O)[O-])C(C)=C(CC(=C1C)N2)N5)N4)N3
- O2 (MNXM735438; chebi:15379), O2, charge 0, SMILES O=O
EC numbers: 1.3.3.4 (protoporphyrinogen oxidase)

The same reaction in each source database:
- BiGG PPPGO2_1 (Protoporphyrinogen oxidase (aerobic)): 3 Hydrogen peroxide + Protoporphyrin = 3 O2 O2 + Protoporphyrinogen IX
- BiGG PPPGO_1 (Protoporphyrinogen IX oxidase): 3 Hydrogen peroxide + Protoporphyrin = 3 O2 O2 + Protoporphyrinogen IX
- KEGG R03222 (protoporphyrinogen-IX:oxygen oxidoreductase): Protoporphyrinogen IX + 3 Oxygen <=> Protoporphyrin + 3 Hydrogen peroxide
- MetaCyc PROTOPORGENOXI-RXN: protoporphyrinogen IX + 3 dioxygen => protoporphyrin IX + 3 hydrogen peroxide
- Rhea 25576: protoporphyrinogen IX + 3 O2 = protoporphyrin IX + 3 H2O2
- SABIO-RK 12850: 3 O2 + Protoporphyrinogen IX = 3 H2O2 + Protoporphyrin
- VMH HMR_4757: 3 O2 + Protoporphyrinogen IX => 3 Hydrogen peroxide + Protoporphyrin
